MIR5585 (Homo sapiens): relations recorded in Comparative Toxicogenomics Database

MIR5585 is affected by chromium(6+) [PMID 35101437]; sodium arsenite [PMID 34032870].